Phospholipid metabolism in Thermoanaerobacter pseudethanolicus (strain ATCC 33223 / 39E) (Clostridium thermohydrosulfuricum)

Class: Lipid metabolism

Member: Phosphate acyltransferase, gene plsX (Teth39_1291), UniProt B0K9Y2, EC 2.3.1.274
  a fatty acyl-[ACP] + phosphate = an acyl phosphate + holo-[ACP] [RHEA:42292]
  Location: Cytoplasm
  Function: Catalyzes the reversible formation of acyl-phosphate (acyl-PO(4)) from acyl-[acyl-carrier-protein] (acyl-ACP). This enzyme utilizes acyl-ACP as fatty acyl donor, but not acyl-CoA.
  Evidence for the pathway: by sequence model
Member: Glycerol-3-phosphate acyltransferase, gene plsY (Teth39_0840), UniProt B0K8N4, EC 2.3.1.275
  an acyl phosphate + sn-glycerol 3-phosphate = a 1-acyl-sn-glycero-3-phosphate + phosphate [RHEA:34075]
  Location: Cell membrane; Multi-pass membrane protein
  Evidence for the pathway: by sequence model
